gpr22a (ZFIN:ZDB-GENE-041210-48)
Organism: Danio rerio
Type: Gene Ontology causal activity model

Annotated activities:
- gpr22a acts causally upstream of or within determination of digestive tract left/right asymmetry [PMID 25335082]
- gpr22a acts causally upstream of or within determination of left/right symmetry [PMID 25335082]
- gpr22a acts causally upstream of or within determination of left/right asymmetry in lateral mesoderm [PMID 25335082]
- gpr22a acts causally upstream of or within Kupffer's vesicle development [PMID 25335082]
- gpr22a acts causally upstream of or within determination of heart left/right asymmetry [PMID 25335082]
- gpr22a acts causally upstream of or within determination of liver left/right asymmetry [PMID 25335082]
- gpr22a acts causally upstream of or within heart looping [PMID 25335082]